Kinetic measurements of one enzymatic reaction
Escherichia coli: beta-phosphoglucomutase (EC 5.4.2.6), ycjU (P77366). Source: Discovery of a Kojibiose Phosphorylase in Escherichia coli K-12 (PMID 29684280).
  forward direction; activated by alpha-D-Glucose 1,6-bisphosphate; recombinant; 30 °C; kcat 0.09 ± 0.01 s^-1, concentration(beta-D-Mannose 1-phosphate) 0.002 M, concentration(unknown compound) 1e-06 M, concentration(alpha-D-Glucose 1,6-bisphosphate) 0.0001 M, Keq 30 ± 3

Reaction: beta-D-Mannose 1-phosphate <-> D-Mannose 6-phosphate (SABIO-RK)